# capsule polysaccharide biosynthesis locus of Acinetobacter baumannii (PUL0043)

Experimentally studied polysaccharide utilization locus (dbCAN-PUL).
Substrate: capsule polysaccharide
Direction: biosynthesis
Organism: Acinetobacter baumannii
Genome: MH306195 , 5072-32981
Loci: wzc-wzb-wza-gna-mnaAB-wzx-gtr198-gtr199-wzy-fnlABC-gtr31-fnr1-itrB3-atr7-gdr-galU-ugd-gpi-gne1-pgm
Evidence: Smith degradation, sequence homology analysis
PMID: 29886169
CAZyme families: GT4
Paper: Structure and gene cluster of the K125 capsular polysaccharide from Acinetobacter baumannii MAR13-1452. 29886169, Int J Biol Macromol. 2018 Oct 1;117:1195-1199. doi: 10.1016/j.ijbiomac.2018.06.029. Epub 2018 Jun 7.

A capsular polysaccharide (CPS) was isolated from strain MAR13-1452 of an emerging pathogen Acinetobacter baumannii and assigned type K125. The following structure of the CPS was established by sugar analysis, Smith degradation, and 1D and 2D (1)H and (13)C NMR spectroscopy: Proteins encoded by the KL125 gene cluster in the genome of MAR13-1452, including three glycosyltransferases, were assigned roles in the biosynthesis of the K125 CPS.

Genes in order:

wzc, 1-2184 (-): transporter, TC 8.A.3.3.2
wzb, 2203-2577 (-)
wza, 2636-3736 (-): transporter, TC 1.B.18.3.1
gna, 4092-5366 (+)
mnaA, 5380-6504 (+)
mnaB, 6536-7795 (+)
wzx, 7837-8970 (+)
gtr198, 8981-10018 (+)
gtr199, 10015-11136 (+): CAZyme, GT4
wzy, 11133-12443 (+)
fnlA, 12461-13498 (+): transporter, TC 9.B.18.2.1
fnlB, 13501-14610 (+)
fnlC, 14641-15753 (+)
gtr31, 15765-16958 (+)
fnr1, 16960-17916 (+)
itrB3, 17920-18936 (+): transporter, TC 9.B.146.1.2
atr7, 18929-19462 (+)
gdr, 19675-21549 (+): transporter, TC 9.B.18.2.1
galU, 21561-22436 (+)
ugd, 22554-23816 (+)
gpi, 23813-25483 (+)
gne1, 25476-26492 (+)
pgm, 26540-27910 (-)